Relations between molecules in a Homo sapiens pathway from PathBank.
These relations were computed from reaction records, so a cited paper may support only one of the underlying steps.

- ALDOA catalyses a step that precedes the step catalysed by ALDOB [PMID 2469152, 2649152]; FBP1 [PMID 2649152, 8387495]; GAPDH [PMID 183598, 2649152, 2793178, 3170585, 3355497, 6696436 and 5 more]; TPI1 [PMID 999838, 2649152, 3355497, 6434534, 6696436, 7717389 and 2 more].
- ALDOB catalyses a step that precedes the step catalysed by ALDOA [PMID 2649152]; FBP1 [PMID 2469152, 8387495]; GAPDH [PMID 183598, 2469152, 2793178, 3170585, 3355497, 6696436 and 7 more]; TPI1 [PMID 999838, 2469152, 2649152, 3355497, 6434534, 6696436 and 3 more].
- BPGM catalyses a step that precedes the step catalysed by GAPDH [PMID 10714828, 15949708, 17052986]; PANK1, PGAM2; PGAM1 [PMID 254224, 15949708, 17052986, 28245076, 28245077]; PGK1 [PMID 254224, 15949708, 17052986, 18463139, 21045285, 28245076 and 1 more].
- ENO1 catalyses a step that precedes the step catalysed by PCK1; PGAM2 [PMID 1369209, 2543188].
- FBP1 catalyses a step that precedes the step catalysed by GPI [PMID 819039, 7989588, 8387495, 9382095, 9678974, 11371164 and 1 more].
- G6PC1 catalyses a step that precedes the step catalysed by GPI, HK2, PGM1, SLC37A4.
- GALM catalyses a step that precedes the step catalysed by HK2.
- GAPDH catalyses a step that precedes the step catalysed by ALDOA [PMID 2649152, 3170585]; ALDOB [PMID 2469152, 3170585, 6765112, 10714828, 12626877]; BPGM [PMID 183598, 2793178, 3170585, 4555506, 5687724, 7144574 and 6 more]; LDHA; TPI1 [PMID 999838, 3170585].
- GPI catalyses a step that precedes the step catalysed by G6PC1; PGM1 [PMID 2241164, 4829444, 7902568, 7989588, 8530082, 11371164 and 4 more]; SLC37A4 [PMID 7989588, 9428641, 9758626, 11371164, 13538944, 18337460 and 2 more].
- HK2 catalyses a step that precedes the step catalysed by G6PC1; GPI [PMID 2241164, 8530082, 19064002]; PGM1 [PMID 1871135, 2177945, 2533352, 4829444, 7150652, 7902568 and 10 more]; SLC37A4 [PMID 1871135, 7150652, 8325892, 8786021, 9428641, 9493266 and 8 more].
- LDHA catalyses a step that precedes the step catalysed by GAPDH, MDH2, MPC1; PC [PMID 6548474, 9927705, 15987839].
- MDH2 catalyses a step that precedes the step catalysed by LDHA; PCK1 [PMID 2981716, 13438893, 20167786]; SLC25A11 [PMID 9933076, 14598172, 15565635].
- MPC1 catalyses a step that precedes the step catalysed by PC [PMID 4822737, 4826475, 9585002, 9597748, 10229653, 11945601 and 14 more].
- PANK1 catalyses a step that precedes the step catalysed by BPGM, GAPDH.
- PC catalyses a step that precedes the step catalysed by MDH2 [PMID 6548474, 9933076, 15565635]; PCK1.
- PCK1 catalyses a step that precedes the step catalysed by ENO1 [PMID 1369209, 2981716, 13438893]; MDH2.
- PGAM1 catalyses a step that precedes the step catalysed by BPGM [PMID 254224, 15949708, 17052986, 28245076, 28245077]; PANK1, PGAM2; PGK1 [PMID 254224, 2543188, 15949708, 17052986, 18463139, 28245076 and 1 more].
- PGAM2 catalyses a step that precedes the step catalysed by BPGM, PANK1, PGAM1; ENO1 [PMID 1369209, 2462567, 2543188, 2846554, 3208766, 3529090 and 6 more]; PGK1 [PMID 2543188, 18463139].
- PGK1 catalyses a step that precedes the step catalysed by BPGM [PMID 254224, 8440681, 15949708, 17052986, 18463139, 21045285 and 2 more]; GAPDH [PMID 3170585, 10714828, 18463139].
- PGM1 catalyses a step that precedes the step catalysed by G6PC1 [PMID 2533352, 8211187]; GPI [PMID 2241164, 4829444, 8530082, 19064002]; SLC37A4.
- TPI1 catalyses a step that precedes the step catalysed by ALDOA [PMID 999838, 2649152]; ALDOB [PMID 999838, 2469152]; GAPDH [PMID 999838, 3170585].
- Glyceric acid 1,3-biphosphate is consumed under control of BPGM, GAPDH.
- water is consumed under control of FBP1.
- hydron is consumed under control of LDHA, MDH2.
- ATP is consumed under control of PC.
- Each of NAD(+), NADH is consumed under control of GAPDH, LDHA, MDH2.
- beta-D-glucose is consumed under control of GALM, HK2.
- Each of keto-D-fructose 6-phosphate, beta-D-glucose 6-phosphate is consumed under control of GPI.
- Each of GTP, carbon dioxide, GDP is consumed under control of PCK1.
- D-glucopyranose 1-phosphate is consumed under control of G6PC1, PGM1.
- dihydroxyacetone phosphate is consumed under control of ALDOA, ALDOB, TPI1.
- keto-D-fructose 1,6-bisphosphate is consumed under control of ALDOA, FBP1; ALDOB [PMID 6765112, 12626877].
- 3-phosphoglyceric acid is consumed under control of BPGM, PANK1, PGAM1, PGAM2, PGK1.
- glyceraldehyde 3-phosphate is consumed under control of ALDOA, ALDOB, GAPDH, TPI1.
- hydrogencarbonate is consumed under control of PC [PMID 4826475, 6548474, 9585002, 9597748, 10229653, 12437512 and 4 more].
- 2,3-bisphospho-D-glyceric acid is consumed under control of BPGM, PGAM1.
- 2-phospho-D-glyceric acid is consumed under control of ENO1, PGAM2.
- alpha-D-glucose is consumed under control of GALM [PMID 12753898]; HK2 [PMID 1871135, 7150652, 8325892, 8786021, 9493266, 11780755 and 3 more].
- phosphoric acid is consumed under control of GAPDH.
- oxaloacetic acid is consumed under control of MDH2, PCK1.
- pyruvic acid is consumed under control of LDHA, PC.
- D-glucopyranose is consumed under control of G6PC1 [PMID 8384451, 11946414].
- D-glucopyranose 6-phosphate is consumed under control of G6PC1 [PMID 8211187]; GPI; PGM1 [PMID 2533352].
- (S)-lactic acid is consumed under control of LDHA.
- phosphoenolpyruvic acid is consumed under control of ENO1, PCK1.
- malic acid is consumed under control of MDH2.
- Glyceric acid 1,3-biphosphate is used to produce 2,3-bisphospho-D-glyceric acid, NAD(+), glyceraldehyde 3-phosphate, phosphoric acid.
- water is used to produce keto-D-fructose 6-phosphate, phosphate(3-).
- hydron is used to produce (S)-lactic acid, NAD(+), malic acid.
- Each of ATP, hydrogencarbonate is used to produce ADP, oxaloacetic acid, phosphate(3-).
- NAD(+) is used to produce Glyceric acid 1,3-biphosphate, NADH, hydron, oxaloacetic acid, pyruvic acid.
- beta-D-glucose is used to produce alpha-D-glucose, beta-D-glucose 6-phosphate.
- keto-D-fructose 6-phosphate is used to produce D-glucopyranose 6-phosphate, beta-D-glucose 6-phosphate.
- GTP is used to produce carbon dioxide, phosphoenolpyruvic acid; GDP [PMID 8774883, 11604548, 15780592, 17097148, 17604717, 18466115 and 2 more].
- D-glucopyranose 1-phosphate is used to produce D-glucopyranose, D-glucopyranose 6-phosphate.
- dihydroxyacetone phosphate is used to produce glyceraldehyde 3-phosphate, keto-D-fructose 1,6-bisphosphate.
- carbon dioxide is used to produce GTP, oxaloacetic acid.
- keto-D-fructose 1,6-bisphosphate is used to produce dihydroxyacetone phosphate, glyceraldehyde 3-phosphate, keto-D-fructose 6-phosphate, phosphate(3-).
- NADH is used to produce (S)-lactic acid, NAD(+), glyceraldehyde 3-phosphate, malic acid, phosphoric acid.
- 3-phosphoglyceric acid is used to produce 2,3-bisphospho-D-glyceric acid, 2-phospho-D-glyceric acid, Glyceric acid 1,3-biphosphate.
- glyceraldehyde 3-phosphate is used to produce Glyceric acid 1,3-biphosphate, NADH, dihydroxyacetone phosphate, keto-D-fructose 1,6-bisphosphate.
- GDP is used to produce GTP [PMID 9853756, 11752597, 17084085]; oxaloacetic acid.
- beta-D-glucose 6-phosphate is used to produce keto-D-fructose 6-phosphate.
- 2,3-bisphospho-D-glyceric acid is used to produce 3-phosphoglyceric acid, Glyceric acid 1,3-biphosphate.
- 2-phospho-D-glyceric acid is used to produce 3-phosphoglyceric acid, phosphoenolpyruvic acid.
- alpha-D-glucose is used to produce D-glucopyranose 6-phosphate, beta-D-glucose.
- phosphoric acid is used to produce Glyceric acid 1,3-biphosphate, NADH.
- oxaloacetic acid is used to produce GDP, NAD(+), carbon dioxide, malic acid, phosphoenolpyruvic acid.
- pyruvic acid is used to produce (S)-lactic acid, ADP, NAD(+), oxaloacetic acid, phosphate(3-).
- D-glucopyranose is used to produce D-glucopyranose 6-phosphate.
- D-glucopyranose 6-phosphate is used to produce D-glucopyranose, D-glucopyranose 1-phosphate, keto-D-fructose 6-phosphate.
- (S)-lactic acid is used to produce NADH, hydron, pyruvic acid.
- phosphoenolpyruvic acid is used to produce 2-phospho-D-glyceric acid, GTP, oxaloacetic acid.
- malic acid is used to produce NADH, hydron, oxaloacetic acid.
- ALDOA controls production of dihydroxyacetone phosphate, glyceraldehyde 3-phosphate, keto-D-fructose 1,6-bisphosphate.
- ALDOB controls production of dihydroxyacetone phosphate, glyceraldehyde 3-phosphate; keto-D-fructose 1,6-bisphosphate [PMID 6765112, 12626877].
- BPGM controls production of 2,3-bisphospho-D-glyceric acid, 3-phosphoglyceric acid, Glyceric acid 1,3-biphosphate.
- ENO1 controls production of 2-phospho-D-glyceric acid, phosphoenolpyruvic acid.
- FBP1 controls production of keto-D-fructose 6-phosphate, phosphate(3-).
- G6PC1 controls production of D-glucopyranose [PMID 8211187, 8407995, 9497333, 10078553, 11297555, 12370122 and 3 more]; D-glucopyranose 6-phosphate.
- GALM controls production of beta-D-glucose [PMID 12753898]; alpha-D-glucose.
- GAPDH controls production of Glyceric acid 1,3-biphosphate, NAD(+), NADH, glyceraldehyde 3-phosphate, phosphoric acid.
- GPI controls production of D-glucopyranose 6-phosphate, beta-D-glucose 6-phosphate, keto-D-fructose 6-phosphate.
- HK2 controls production of beta-D-glucose 6-phosphate; D-glucopyranose 6-phosphate [PMID 2177945, 21177945].
- LDHA controls production of (S)-lactic acid, NAD(+), NADH, hydron, pyruvic acid.
- MDH2 controls production of NAD(+), NADH, hydron, malic acid, oxaloacetic acid.
- Each of PANK1, PGK1 controls production of Glyceric acid 1,3-biphosphate.
- PC controls production of ADP, oxaloacetic acid, phosphate(3-).
- PCK1 controls production of GDP, GTP, carbon dioxide, oxaloacetic acid, phosphoenolpyruvic acid.
- PGAM1 controls production of 2,3-bisphospho-D-glyceric acid, 3-phosphoglyceric acid.
- PGAM2 controls production of 2-phospho-D-glyceric acid, 3-phosphoglyceric acid.
- PGM1 controls production of D-glucopyranose 1-phosphate; D-glucopyranose 6-phosphate [PMID 2533352].
- TPI1 controls production of dihydroxyacetone phosphate, glyceraldehyde 3-phosphate.
- Glyceric acid 1,3-biphosphate reacts with NADH.
- water reacts with keto-D-fructose 1,6-bisphosphate.
- hydron reacts with NADH, oxaloacetic acid, pyruvic acid.
- ATP reacts with hydrogencarbonate, pyruvic acid.
- NAD(+) reacts with (S)-lactic acid, glyceraldehyde 3-phosphate, malic acid, phosphoric acid.
- GTP reacts with oxaloacetic acid.
- dihydroxyacetone phosphate reacts with glyceraldehyde 3-phosphate.
- carbon dioxide reacts with GDP, phosphoenolpyruvic acid.
- NADH reacts with oxaloacetic acid, pyruvic acid.
- 3-phosphoglyceric acid reacts with phosphate(3-).
- glyceraldehyde 3-phosphate reacts with phosphoric acid.
- hydrogencarbonate reacts with pyruvic acid.
- GDP reacts with phosphoenolpyruvic acid.
- phosphate(3-) reacts with D-glucopyranose.
- MPC1 controls transport of the chemical pyruvic acid.
- SLC25A11 controls transport of the chemical 2-oxoglutaric acid, malic acid.
- SLC37A4 controls transport of the chemical D-glucopyranose 6-phosphate.

Genes (23): ALDOA, ALDOB, BPGM, ENO1, FBP1, G6PC1, GALM, GAPDH, GPI, HK2, LDHA, MDH2, MPC1, PANK1, PC, PCK1, PGAM1, PGAM2, PGK1, PGM1, SLC25A11, SLC37A4, TPI1
Small molecules (32): (S)-lactic acid; 2,3-bisphospho-D-glyceric acid; 2-oxoglutaric acid; 2-phospho-D-glyceric acid; 3-phosphoglyceric acid; ADP; ATP; D-glucopyranose; D-glucopyranose 1-phosphate; D-glucopyranose 6-phosphate; GDP; GTP; Glyceric acid 1,3-biphosphate; NAD(+); NADH; alpha-D-glucose; beta-D-glucose; beta-D-glucose 6-phosphate; carbon dioxide; dihydroxyacetone phosphate; glyceraldehyde 3-phosphate; hydrogencarbonate; hydron; keto-D-fructose 1,6-bisphosphate; keto-D-fructose 6-phosphate; malic acid; oxaloacetic acid; phosphate(3-); phosphoenolpyruvic acid; phosphoric acid; pyruvic acid; water

Pathway: Fructose-1,6-diphosphatase Deficiency